N-(3,5-bis(trifluoromethyl)phenyl)-5-chloro-2-hydroxybenzamide
Homo sapiens, Comparative Toxicogenomics Database, MeSH C492919

Interactions in context:
- N-(3,5-bis(trifluoromethyl)phenyl)-5-chloro-2-hydroxybenzamide inhibits the reaction [Copper results in increased expression of CXCL8 mRNA] (PMID 19747488)
- N-(3,5-bis(trifluoromethyl)phenyl)-5-chloro-2-hydroxybenzamide inhibits the reaction [Poly I-C results in increased secretion of CXCL8 protein] (PMID 20932985)
- N-(3,5-bis(trifluoromethyl)phenyl)-5-chloro-2-hydroxybenzamide inhibits the reaction [Poly I-C results in decreased expression of F11R protein] (PMID 20932985)
- N-(3,5-bis(trifluoromethyl)phenyl)-5-chloro-2-hydroxybenzamide inhibits the reaction [Copper results in increased expression of GCLC mRNA] (PMID 19747488)
- N-(3,5-bis(trifluoromethyl)phenyl)-5-chloro-2-hydroxybenzamide inhibits the reaction [Copper results in increased expression of HMOX1 mRNA] (PMID 19747488)
- N-(3,5-bis(trifluoromethyl)phenyl)-5-chloro-2-hydroxybenzamide inhibits the reaction [Copper results in increased expression of IER3 mRNA] (PMID 19747488)
- [N-(3,5-bis(trifluoromethyl)phenyl)-5-chloro-2-hydroxybenzamide results in decreased activity of IKBKB protein] which results in decreased susceptibility to Copper (PMID 19747488)
- N-(3,5-bis(trifluoromethyl)phenyl)-5-chloro-2-hydroxybenzamide inhibits the reaction [TNF results in increased expression of MMP9 mRNA] (PMID 17560598)
- N-(3,5-bis(trifluoromethyl)phenyl)-5-chloro-2-hydroxybenzamide inhibits the reaction [Poly I-C results in increased phosphorylation of NFKBIA protein] (PMID 20932985)
- N-(3,5-bis(trifluoromethyl)phenyl)-5-chloro-2-hydroxybenzamide inhibits the reaction [Copper results in increased expression of SRXN1 mRNA] (PMID 19747488)
- N-(3,5-bis(trifluoromethyl)phenyl)-5-chloro-2-hydroxybenzamide inhibits the reaction [Poly I-C results in increased secretion of TNF protein] (PMID 20932985)
- N-(3,5-bis(trifluoromethyl)phenyl)-5-chloro-2-hydroxybenzamide inhibits the reaction [Copper results in increased expression of ZFAND2A mRNA] (PMID 19747488)
